dicloran
Gallus gallus, Comparative Toxicogenomics Database, MeSH C004354

Interactions in context:
- dicloran inhibits the reaction [[6-fluorotestosterone co-treated with Norgestrel] binds to and results in increased activity of AR protein] (PMID 33049310)
- dicloran binds to and results in increased activity of ESR1 protein (PMID 33049310)
